Organism: Homo sapiens
Source: DIANA-TarBase

Experimentally supported targets (11):
TRIM44, KAT6A, TNPO3, TMEM245, ADAM17, PNISR, TLNRD1, RTL8A, NUFIP2, ZDHHC21, INHBA

microRNA: hsa-miR-548t-3p
